A KEGG ortholog group

Reactions catalysed
  Arachidonate + Oxygen + NADPH + H+ <=> 14,15-EET + NADP+ + H2O (R07048)
  Arachidonate + Oxygen + NADPH + H+ <=> 11,12-EET + NADP+ + H2O (R07050)
  Arachidonate + Oxygen + NADPH + H+ <=> 8,9-EET + NADP+ + H2O (R07051)
  Linoleate + Oxygen + NADPH + H+ <=> 9(10)-EpOME + NADP+ + H2O (R07055)
  Linoleate + Oxygen + NADPH + H+ <=> 12(13)-EpOME + NADP+ + H2O (R07056)
  Benzo[a]pyrene + NADPH + Oxygen + H+ <=> Benzo[a]pyrene-9,10-oxide + NADP+ + H2O (R07079)
  Benzo[a]pyrene + NADPH + Oxygen + H+ <=> Benzo[a]pyrene-7,8-oxide + NADP+ + H2O (R07080)
  Benzo[a]pyrene + NADPH + Oxygen + H+ <=> Benzo[a]pyrene-4,5-oxide + NADP+ + H2O (R07081)
  Benzo[a]pyrene-7,8-dihydrodiol + NADPH + Oxygen + H+ <=> Benzo[a]pyrene-7,8-dihydrodiol-9,10-oxide + NADP+ + H2O (R07085)
  9-Hydroxybenzo[a]pyrene + NADPH + Oxygen + H+ <=> 9-Hydroxybenzo[a]pyrene-4,5-oxide + NADP+ + H2O (R07087)
  Tamoxifen + NADPH + Oxygen + H+ <=> Hydroxytamoxifen + NADP+ + H2O (R08267)
  Cyclophosphamide + NADPH + H+ + Oxygen <=> 4-Hydroxycyclophosphamide + NADP+ + H2O (R08275)
  Ifosfamide + NADPH + H+ + Oxygen <=> 4-Hydroxyifosfamide + NADP+ + H2O (R08285)
  Valproic acid <=> 2-n-Propyl-4-pentenoic acid (R08324)
  Valproic acid + NADPH + H+ + Oxygen <=> 4-Hydroxyvalproic acid + NADP+ + H2O (R08325)
  Valproic acid + NADPH + H+ + Oxygen <=> 5-Hydroxyvalproic acid + NADP+ + H2O (R08326)
  Retinoate + [Reduced NADPH---hemoprotein reductase] + Oxygen <=> all-trans-18-Hydroxyretinoic acid + [Oxidized NADPH---hemoprotein reductase] + H2O (R08390)
  Retinoate + [Reduced NADPH---hemoprotein reductase] + Oxygen <=> all-trans-4-Hydroxyretinoic acid + [Oxidized NADPH---hemoprotein reductase] + H2O (R08392)

Pathways
  Arachidonic acid metabolism (map00590)
  Linoleic acid metabolism (map00591)
  Retinol metabolism (map00830)
  Metabolism of xenobiotics by cytochrome P450 (map00980)
  Drug metabolism - cytochrome P450 (map00982)
  Metabolic pathways (map01100)
  Serotonergic synapse (map04726)
  Chemical carcinogenesis - DNA adducts (map05204)
  Lipid and atherosclerosis (map05417)

Diseases
  Coumarin resistance (H01205)

Functional classification
  KEGG Orthology (KO) > Brite Hierarchies > Protein families: metabolism > Cytochrome P450
  Enzymes > 1. Oxidoreductases > 1.14  Acting on paired donors, with incorporation or reduction of molecular oxygen > 1.14.14  With reduced flavin or flavoprotein as one donor, and incorporation of one atom of oxygen into the other donor > 1.14.14.51  (S)-limonene 6-monooxygenase
  Enzymes > 1. Oxidoreductases > 1.14  Acting on paired donors, with incorporation or reduction of molecular oxygen > 1.14.14  With reduced flavin or flavoprotein as one donor, and incorporation of one atom of oxygen into the other donor > 1.14.14.52  (S)-limonene 7-monooxygenase
  Enzymes > 1. Oxidoreductases > 1.14  Acting on paired donors, with incorporation or reduction of molecular oxygen > 1.14.14  With reduced flavin or flavoprotein as one donor, and incorporation of one atom of oxygen into the other donor > 1.14.14.53  (R)-limonene 6-monooxygenase
  Cytochrome P450 > Cytochrome P450, animal type > CYP2 family

Name of this ortholog: cytochrome P450 family 2 subfamily C9
KEGG ortholog K17719
Symbol: CYP2C9
EC: 1.14.14.51, 1.14.14.52, 1.14.14.53, 1.14.14.-

Genes in model organisms
  Homo sapiens (human): CYP2C9

Cross-references
  GO: 0018675 0018676 0052741

References
  Ged C et al. Characterization of cDNAs, mRNAs, and proteins related to human liver microsomal cytochrome P-450 (S)-mephenytoin 4'-hydroxylase. Biochemistry 27:6929-40 (1988) PMID:3196692
